Text mining of the figure suggests these Homo sapiens genes: NOTCH1, NOTCH3, NRP1, NOTCH2, FGFR1, FGF4, VCAM1

Caption: VEGF and Notch interaction in physiological and tumor angiogenesis. Notch controls tip/stalk endothelial cells balance in tight cooperation with VEGF. 1. VEGF may be produced by cancer cells, for example, in breast cancer cells, leptin through IL-1 and Notch1, induces VEGF/VEGFR-2 upregulation (), or by the neighboring cells of the tumor microenvironment (TME). VEGF engages VEGFR2/3 and neuropilin 1 (Nrp1) receptors on endothelial cells, activating a signaling that promotes Dll4 expression and determines the differentiation toward a tip cell type. Dll4 expressed on tip cells triggers Notch signaling in the neighboring cells suppressing the tip cell phenotype and inducing the differentiation in stalk cell. Notch activation in stalk cells either decreases VEGFR1/2/3 expression or stimulates antiangiogenic soluble splice variant of VEGFR1 (sVEGFR1) leading to a reduced sensitivity to VEGF (). Oppositely to Dll4, Jagged1 expressed by stalk cells antagonizes Dll4-mediated Notch signaling in stalk cells, thereby increasing tip cell number and sprouting (). 2. B-cell lymphoma cells release FGF4 that engages FGFR1 on the endothelial cells. FGFR1 activation induces Jagged1 upregulation that, in turn, triggers Notch2 signaling in lymphoma cells promoting their proliferation, tumor aggressiveness, and chemoresistance (). 3. Notch1 signaling in endothelial cells may be activated by tumor-derived ligands, i.e., Jagged1 and Dll4 expressed by lung carcinoma and melanoma cells, or by Jagged1 expressed by neutrophils. Notch1 activation promotes endothelial cell senescence and expression of the adhesion molecule, VCAM1, that promotes neutrophil infiltration and tumor cell metastasis (). 4. In models of tumor dormancy of colorectal carcinoma and T cell acute lymphoblastic leukemia (T-ALL) it was shown that Dll4 expressed on tumor endothelial cells can trigger Notch3 pathway activation in tumor cells conferring tumorigenic properties to the dormant cells ().
Paper: Cancer Cells Exploit Notch Signaling to Redefine a Supportive Cytokine Milieu. Michela Colombo, et al. Front Immunol. 2018;9:1823. PMC6102368, Figure 5
Pathway figure: VEGF and Notch interaction in physiological and tumor angiogenesis
